Reaction class: O1a-O2b:*-P1a:C8y-C8y
KEGG reaction class RC01374 (atom-type changes at the reaction centre, the different atoms and the matched atoms)

Substrate-product pairs
* 4-Nitrophenol / Parathion
* 4-Hydroxyaniline / Aminoparathion

Reactions
* Parathion + H2O <=> Diethylthiophosphoric acid + 4-Nitrophenol (R05421)
* Aminoparathion + H2O <=> Diethylthiophosphoric acid + 4-Hydroxyaniline (R05485)

Pathways
* Aminobenzoate degradation (rn00627)
* Microbial metabolism in diverse environments (rn01120)
